Transport systems of one family in the Transporter Classification Database (Auxiliary transport proteins).

Ferrooxidase, Hephaestin, HEPH, of 1158 aas with one C-terminal TMS and possible another TMS near the N-terminus. It oxidizes ferrous ion (II) to ferric ion (III), and is involved in iron and possibly copper transport and homeostasis. It promotes iron efflux in associated with ferroportin 1 (TC# 2.A.100.1.4) (Vashchenko and MacGillivray 2013). The distribution of HEPH in various tissues has been studied (Ahn et al. 2018).
Example: Hephaestin of Homo sapiens
Substrates: iron(2+)
Protein: HEPH (Q9BQS7) - Hephaestin - Homo sapiens (Human) - 1 TMS - Membrane / Single-pass type I membrane protein

Ferrooxidase, Ceruoplasmin, of 1065 aas. Ceruloplasmin is a blue, copper-binding (6 atoms per molecule) glycoprotein. It oxidizes Fe2+ to Fe3+ without releasing radical oxygen species. It is involved in iron transport across the cell membrane. Ceruloplasmin overexpression is associated with oncogenic pathways and poorer survival rates in clear-cell renal cell carcinoma (Zhang et al. 2021).
Example: Ceruloplasmin of Homo sapiens
Protein: CP (P00450) - Ceruloplasmin - Homo sapiens (Human) - Secreted
Structures: 1KCW, 2J5W, 4EJX, 4ENZ

Zyklopen, or hephaestin-like protein 1 precursor, of 1159 aas. It functions as a ferroxidase and is involved in copper transport and homeostasis (Vashchenko and MacGillivray 2013).
Example: Zyklopen of Homo sapiens
Protein: HEPHL1 (Q6MZM0) - Ferroxidase HEPHL1 - Homo sapiens (Human) - 2 TMS - Membrane / Single-pass type I membrane protein

The entry described above is The Multi-Copper-containing Ferroxidase (MCFO) Family (TC 8.A.105).